IGJ: innate immunity interactions
Curated in InnateDB. Organism: Homo sapiens.

Complex of 103 interactors (physical association). anti bait coimmunoprecipitation, peripheral blood, PMID 22278372